Organism: Yersinia pestis bv. Antiqua (strain Antiqua)

Member: NADPH-dependent 7-cyano-7-deazaguanine reductase, gene queF (YPA_0508), UniProt Q1CAP6, EC 1.7.1.13
  7-aminomethyl-7-carbaguanine + 2 NADP(+) = 7-cyano-7-carbaguanine + 2 NADPH + 3 H(+) [RHEA:13409]
  Location: Cytoplasm
  Evidence for the pathway: by sequence model
Member: Queuine tRNA-ribosyltransferase, gene tgt (YPA_2686), UniProt Q1C4H4, EC 2.4.2.29
  7-aminomethyl-7-carbaguanine + guanosine(34) in tRNA = 7-aminomethyl-7-carbaguanosine(34) in tRNA + guanine [RHEA:24104]
  Cofactors: Zn(2+)
  Function: Catalyzes the base-exchange of a guanine (G) residue with the queuine precursor 7-aminomethyl-7-deazaguanine (PreQ1) at position 34 (anticodon wobble position) in tRNAs with GU(N) anticodons (tRNA-Asp, -Asn, -His and -Tyr). Catalysis occurs through a double-displacement mechanism. The nucleophile active site attacks the C1' of nucleotide 34 to detach the guanine base from the RNA, forming a covalent enzyme-RNA intermediate. The proton acceptor active site deprotonates the incoming PreQ1, allowing a nucleophilic attack on the C1' of the ribose to form the product. After dissociation, two additional enzymatic reactions on the tRNA convert PreQ1 to queuine (Q), resulting in the hypermodified nucleoside queuosine (7-(((4,5-cis-dihydroxy-2-cyclopenten-1-yl)amino)methyl)-7-deazaguanosine).
  Evidence for the pathway: by sequence model

Pathway: tRNA-queuosine biosynthesis (trna modification) in Yersinia pestis bv. Antiqua (strain Antiqua).
